Left side:
- (S)-azetidine-2-carboxylate [(S)-azetidine-2-carboxylate zwitterion]: CHEBI:231534; formula C4H7NO2, charge 0; SMILES O=C([O-])[C@@H]1CC[NH2+]1
- H2O [water]: CHEBI:15377; formula H2O, charge 0; SMILES O
Right side:
- 2-hydroxy-4-aminobutanoate [2-hydroxy-4-aminobutanoate zwitterion]: CHEBI:231535; formula C4H9NO3, charge 0; SMILES [NH3+]CCC(O)C(=O)[O-]
Reaction SMILES (left to right): [H][C@@]1(C(=O)[O-])CC[NH2+]1.[H]O[H]>>[NH3+]CCC(O)C(=O)[O-]
Status: approved, chemically balanced.

Enzymes curated in Swiss-Prot (1 proteins, 1 organisms):
- Pseudomonas sp. (strain A2C): L-azetidine-2-carboxylate hydrolase (B2Z3V8; physiological direction left-to-right; experimental; PMID:18487339, PMID:20606277)

Literature: PMID:18487339

These participants make up RHEA:80499: (S)-azetidine-2-carboxylate + H2O = 2-hydroxy-4-aminobutanoate
Cross-references: MetaCyc RXN-19327
